MNXR197543: RXN-9771.c

Reaction: Iminoaspartate + H2O = oxaloacetate + NH4(+)
Mass and charge balanced.
Compounds:
- Iminoaspartate (MNXM1370457; seedM:cpd03470), C4H4NO4, charge -1, SMILES [NH3+]C(=CC(=O)[O-])C(=O)[O-]
- H2O (WATER; mnx:WATER), H2O, charge 0, SMILES [H]O[H]
- oxaloacetate (MNXM46; chebi:16452), C4H2O5, charge -2, SMILES O=C([O-])CC(=O)C(=O)[O-]
- NH4(+) (MNXM729302; chebi:28938), H4N, charge 1, SMILES [H][N+]([H])([H])[H]

The same reaction in each source database:
- ModelSEED rxn25829 (RXN-9771.c): H2O + Iminoaspartate = NH3 + Oxaloacetate
- ModelSEED rxn48234: H2O + Iminoaspartate = Oxaloacetate + NH4+
